Curated chemical-gene interactions, Comparative Toxicogenomics Database
Organism: Mus musculus

Interactions in context:
- the compound inhibits the reaction [[Azoxymethane co-treated with Dextran Sulfate] results in increased expression of FTH1 protein] (PMID 39551424)
- the compound inhibits the reaction [[Azoxymethane co-treated with Dextran Sulfate] results in increased activity of GPX4 protein] (PMID 39551424)
- the compound inhibits the reaction [[Azoxymethane co-treated with Dextran Sulfate] results in increased expression of MKI67 protein] (PMID 39551424)
- the compound inhibits the reaction [[Azoxymethane co-treated with Dextran Sulfate] affects the localization of NFE2L2 protein] (PMID 39551424)

Effects on cell and tissue processes:
- the compound promotes the reaction [[[Azoxymethane co-treated with Dextran Sulfate] affects iron ion homeostasis] which results in increased abundance of Iron], in Colon (PMID 39551424)
- the compound inhibits the reaction [[Azoxymethane co-treated with Dextran Sulfate] results in increased leukocyte migration involved in inflammatory response], in Colon (PMID 39551424)

Compound: sinpeinine A (MeSH C069537)
